Relations of Homo sapiens MIR9-1HG in Comparative Toxicogenomics Database, through Pathway Commons
This database curates links between chemicals and genes. Its gene-to-gene pairs are inferred by rule, often only because both genes are linked to the same chemical, so the cited papers may not show a direct effect.

MIR9-1HG has its state changed by ABCB1 [PMID 25728017, 28903495]; ALAD [PMID 16341691, 19515364, 20510440, 28903495, 30025905, 30081045]; ALDH2 [PMID 28212632, 28903495]; BACH1 [PMID 28903495, 36096218]; GCLM [PMID 25728017, 28903495]; GSTT1 [PMID 25728017, 28903495]; HECTD4 [PMID 28212632, 28903495]; MT2A [PMID 22005883, 28903495]; MYL2 [PMID 28212632, 28903495]; SLC11A2 [PMID 25483413, 28903495]; SLC4A7 [PMID 17687451, 28903495]; STIM1 [PMID 24953315, 28903495]; TRPC1 [PMID 24953315, 28903495]; VDR [PMID 19515364, 20692022, 23433214, 28903495].
MIR9-1HG is affected by S-(1,2-dichlorovinyl)-L-cysteine [PMID 35811015]; Tetrachlorobisphenol A [PMID 31326446]; acrylamide [PMID 32763439]; aflatoxin B1 [PMID 30157460]; aldehyde [PMID 25014914]; all-trans-retinoic acid [PMID 23724009, 31600526]; benzo[a]pyrene [PMID 27901495]; butanal [PMID 26079696]; cadmium dichloride [PMID 12634122]; calcitriol [PMID 16002434]; dichromium trioxide [PMID 12634122]; hydroquinone O-beta-D-glucopyranoside [PMID 17103032]; lead diacetate [PMID 12634122]; lead(0) [PMID 28903495]; lipopolysaccharide [PMID 35811015]; methylmercury chloride [PMID 28001369]; pentanal [PMID 26079696]; propanal [PMID 26079696]; sodium arsenite [PMID 12634122, 29301061]; testosterone [PMID 33359661]; tunicamycin [PMID 22378314].